Elk1 (MGI:MGI:101833)
Organism: Mus musculus
Type: Gene Ontology causal activity model

Annotated activities:
- Elk1 has DNA-binding transcription factor activity [direct assay: PMID 12473665]
- Elk1 acts causally upstream of or within regulation of DNA-templated transcription [direct assay: PMID 12473665]
- Elk1 acts causally upstream of or within positive regulation of transcription by RNA polymerase II [sequence orthology: PMID 19029245]
- Elk1 acts causally upstream of or within positive regulation of DNA-templated transcription [sequence orthology: PMID 15790681]